MNXR99796: reaction in the MetaNetX namespace

Reaction: 3 UDP + L3fn3m2masn = 3 UDP-alpha-D-galactose + Fn3m2masn
Not balanced or not checked.
Compounds:
- UDP (MNXM1102128; chebi:58223), C9H11N2O12P2, charge -3, SMILES O=C1C=CN([C@@H]2O[C@H](COP(=O)([O-])OP(=O)([O-])[O-])[C@@H](O)[C@H]2O)C(=O)N1
- L3fn3m2masn (MNXM163838; biggM:l3fn3m2masn)
- UDP-alpha-D-galactose (MNXM1104754; chebi:66914), C15H22N2O17P2, charge -2, SMILES O=C1C=CN([C@@H]2O[C@H](COP(=O)([O-])OP(=O)([O-])O[C@H]3O[C@H](CO)[C@H](O)[C@H](O)[C@H]3O)[C@@H](O)[C@H]2O)C(=O)N1
- Fn3m2masn (MNXM163387; biggM:fn3m2masn)

The same reaction in each source database:
- BiGG G14N4g: 3 H+ + 3 UDP C9H11N2O12P2 + L3fn3m2masn[g] = 3 UDPgalactose + Fn3m2masn[g]
